MNXR204660: reaction in the MetaNetX namespace

Reaction: Decanoyl-ACP (n-C10:0ACP) (MNXM1563944) + NADP(+) (MNXM5) = trans-Dec-2-enoyl-[acyl-carrier protein] (MNXM1564106) + NADPH (MNXM738702)
Not balanced or not checked.

The same reaction in each source database:
- VMH EAR100y: Nicotinamide adenine dinucleotide phosphate - reduced + h + trans-Dec-2-enoyl-[acyl-carrier protein] => Nicotinamide adenine dinucleotide phosphate + Decanoyl-ACP (n-C10:0ACP)
